Rosiglitazone (part 3 of 7)
Mus musculus, Comparative Toxicogenomics Database, MeSH D000077154

- [Tetrachlorodibenzodioxin co-treated with EGF protein] inhibits the reaction [[Dexamethasone co-treated with Rosiglitazone co-treated with 1-Methyl-3-isobutylxanthine co-treated with INS1 protein] results in increased expression of FGFR2 mRNA] (PMID 16054899)
- [Tetrachlorodibenzodioxin co-treated with EGF protein] inhibits the reaction [[Dexamethasone co-treated with Rosiglitazone co-treated with 1-Methyl-3-isobutylxanthine co-treated with INS1 protein] results in increased expression of GADD45G mRNA] (PMID 16054899)
- [Tetrachlorodibenzodioxin co-treated with EGF protein] inhibits the reaction [[Dexamethasone co-treated with Rosiglitazone co-treated with 1-Methyl-3-isobutylxanthine co-treated with INS1 protein] results in increased expression of HP mRNA] (PMID 16054899)
- [Tetrachlorodibenzodioxin co-treated with EGF protein] inhibits the reaction [[Dexamethasone co-treated with Rosiglitazone co-treated with 1-Methyl-3-isobutylxanthine co-treated with INS1 protein] results in increased expression of IGFBP3 mRNA] (PMID 16054899)
- [Tetrachlorodibenzodioxin co-treated with EGF protein] inhibits the reaction [[Dexamethasone co-treated with Rosiglitazone co-treated with 1-Methyl-3-isobutylxanthine co-treated with INS1 protein] results in increased expression of IGFBP5 mRNA] (PMID 16054899)
- [Tetrachlorodibenzodioxin co-treated with EGF protein] inhibits the reaction [[Dexamethasone co-treated with Rosiglitazone co-treated with 1-Methyl-3-isobutylxanthine co-treated with INS1 protein] results in increased expression of MAPK4 mRNA] (PMID 16054899)
- [Tetrachlorodibenzodioxin co-treated with EGF protein] inhibits the reaction [[Dexamethasone co-treated with Rosiglitazone co-treated with 1-Methyl-3-isobutylxanthine co-treated with INS1 protein] results in increased expression of NAMPT mRNA] (PMID 16054899)
- [Tetrachlorodibenzodioxin co-treated with EGF protein] inhibits the reaction [[Dexamethasone co-treated with Rosiglitazone co-treated with 1-Methyl-3-isobutylxanthine co-treated with INS1 protein] results in increased expression of PLIN2 mRNA] (PMID 16054899)
- [Tetrachlorodibenzodioxin co-treated with EGF protein] inhibits the reaction [[Dexamethasone co-treated with Rosiglitazone co-treated with 1-Methyl-3-isobutylxanthine co-treated with INS1 protein] results in increased expression of PPARG mRNA] (PMID 16054899)
- [Tetrachlorodibenzodioxin co-treated with EGF protein] inhibits the reaction [[Dexamethasone co-treated with Rosiglitazone co-treated with 1-Methyl-3-isobutylxanthine co-treated with INS1 protein] results in increased expression of PTP4A1 mRNA] (PMID 16054899)
- [Tetrachlorodibenzodioxin co-treated with EGF protein] inhibits the reaction [[Dexamethasone co-treated with Rosiglitazone co-treated with 1-Methyl-3-isobutylxanthine co-treated with INS1 protein] results in increased expression of TOB1 mRNA] (PMID 16054899)
- Rosiglitazone promotes the reaction [PPARG protein binds to EGLN1 promoter] (PMID 24338020)
- Rosiglitazone promotes the reaction [PPARG protein binds to EGLN3 promoter] (PMID 24338020)
- Rosiglitazone inhibits the reaction [Bleomycin results in increased expression of EGR1 mRNA] (PMID 19147827)
- Cycloheximide inhibits the reaction [Rosiglitazone results in increased expression of ELOVL3 mRNA] (PMID 17726147)
- Dactinomycin inhibits the reaction [Rosiglitazone results in increased expression of ELOVL3 mRNA] (PMID 17726147)
- Rosiglitazone binds to and results in increased expression of and results in decreased degradation of ELOVL3 mRNA (PMID 17726147)
- [Rosiglitazone co-treated with Dexamethasone co-treated with 1-Methyl-3-isobutylxanthine co-treated with INS1 protein] results in increased expression of ELOVL3 mRNA (PMID 34323617)
- [Rosiglitazone co-treated with Dietary Fats co-treated with Dietary Sugars] results in increased expression of ELOVL3 mRNA (PMID 28611668)
- Rosiglitazone inhibits the reaction [[Dietary Fats co-treated with Dietary Sugars] results in decreased expression of ELOVL3 mRNA] (PMID 28611668)
- Rosiglitazone promotes the reaction [[Dexamethasone co-treated with Norepinephrine] results in increased expression of ELOVL3 mRNA] (PMID 17726147)
- [Dexamethasone co-treated with Rosiglitazone co-treated with 1-Methyl-3-isobutylxanthine co-treated with INS1 protein] results in increased expression of ELOVL6 mRNA (PMID 16054899)
- [Dexamethasone co-treated with Rosiglitazone co-treated with 1-Methyl-3-isobutylxanthine co-treated with INS1 protein] results in increased expression of EMB mRNA (PMID 16054899)
- [Dexamethasone co-treated with Rosiglitazone co-treated with 1-Methyl-3-isobutylxanthine co-treated with INS1 protein] results in decreased expression of EMP1 mRNA (PMID 16054899)
- Tetrachlorodibenzodioxin inhibits the reaction [[Dexamethasone co-treated with Rosiglitazone co-treated with 1-Methyl-3-isobutylxanthine co-treated with INS1 protein] results in decreased expression of EMP1 mRNA] (PMID 16054899)
- [Dexamethasone co-treated with Rosiglitazone co-treated with 1-Methyl-3-isobutylxanthine co-treated with INS1 protein] results in increased expression of ENPP2 mRNA (PMID 16054899)
- Tetrachlorodibenzodioxin inhibits the reaction [[Dexamethasone co-treated with Rosiglitazone co-treated with 1-Methyl-3-isobutylxanthine co-treated with INS1 protein] results in increased expression of ENPP2 mRNA] (PMID 16054899)
- [Dexamethasone co-treated with Rosiglitazone co-treated with 1-Methyl-3-isobutylxanthine co-treated with INS1 protein] results in increased expression of EPHX2 mRNA (PMID 16054899)
- Tetrachlorodibenzodioxin inhibits the reaction [[Dexamethasone co-treated with Rosiglitazone co-treated with 1-Methyl-3-isobutylxanthine co-treated with INS1 protein] results in increased expression of EPHX2 mRNA] (PMID 16054899)
- Rosiglitazone inhibits the reaction [Dietary Fats results in decreased expression of ESRRA mRNA] (PMID 17456854)
- [1-Methyl-3-isobutylxanthine co-treated with Rosiglitazone co-treated with INS1 protein] results in increased expression of FABP4 mRNA (PMID 39842701)
- 2-chloro-5-nitrobenzanilide inhibits the reaction [[Rosiglitazone co-treated with 1-Methyl-3-isobutylxanthine co-treated with INS protein] results in increased expression of FABP4 mRNA] (PMID 27273607)
- 2-chloro-5-nitrobenzanilide inhibits the reaction [[Rosiglitazone co-treated with 1-Methyl-3-isobutylxanthine co-treated with INS protein] results in increased expression of FABP4 protein] (PMID 27273607)
- 2-chloro-5-nitrobenzanilide inhibits the reaction [Rosiglitazone results in increased expression of FABP4 mRNA] (PMID 30920877)
- 5-chloro-1-(4-chlorobenzyl)-3-(phenylthio)indole-2-carboxylic acid inhibits the reaction [Rosiglitazone results in increased expression of FABP4 mRNA] (PMID 12554792)
- [Dexamethasone co-treated with Rosiglitazone co-treated with 1-Methyl-3-isobutylxanthine co-treated with INS1 protein] results in increased expression of FABP4 mRNA (PMID 16054899)
- dibutyldichlorotin inhibits the reaction [Rosiglitazone results in increased expression of FABP4 protein] (PMID 37142754)
- [Dietary Fats co-treated with Rosiglitazone] results in increased expression of FABP4 mRNA (PMID 18276752)
- ethyl protocatechuate inhibits the reaction [Rosiglitazone results in increased expression of FABP4 mRNA] (PMID 24338020)
- (+)-JQ1 compound inhibits the reaction [Rosiglitazone promotes the reaction [[INS1 protein co-treated with Dexamethasone co-treated with 1-Methyl-3-isobutylxanthine] results in increased expression of FABP4 mRNA]] (PMID 26972250)
- Rosiglitazone affects the reaction [Ivermectin affects the expression of FABP4 mRNA] (PMID 31199990)
- [Rosiglitazone affects the susceptibility to [INS protein co-treated with 1-Methyl-3-isobutylxanthine co-treated with Dexamethasone]] which results in decreased expression of FABP4 mRNA (PMID 29288687)
- [Rosiglitazone co-treated with 1-Methyl-3-isobutylxanthine co-treated with Dexamethasone co-treated with INS1 protein] results in increased expression of FABP4 mRNA (PMID 23086663)
- [Rosiglitazone co-treated with 1-Methyl-3-isobutylxanthine co-treated with INS protein] results in increased expression of FABP4 mRNA (PMID 27273607)
- [Rosiglitazone co-treated with 1-Methyl-3-isobutylxanthine co-treated with INS protein] results in increased expression of FABP4 protein (PMID 27273607)
- [Rosiglitazone co-treated with Dexamethasone co-treated with 1-Methyl-3-isobutylxanthine co-treated with INS1 protein] results in increased expression of FABP4 mRNA (PMID 34323617)
- [Rosiglitazone co-treated with Dietary Fats co-treated with Dietary Sugars] results in increased expression of FABP4 mRNA (PMID 28611668)
- Rosiglitazone inhibits the reaction [[Dietary Fats co-treated with Dietary Sugars] results in increased expression of FABP4 mRNA] (PMID 28611668)
- Rosiglitazone inhibits the reaction [Diosgenin results in decreased expression of FABP4 mRNA] (PMID 26408789)
- Rosiglitazone inhibits the reaction [Ethanol results in decreased expression of FABP4 mRNA] (PMID 22173916)
- Rosiglitazone inhibits the reaction [Resveratrol results in decreased expression of FABP4 mRNA] (PMID 30920877)
- Rosiglitazone promotes the reaction [[Ascorbic Acid co-treated with beta-glycerophosphoric acid co-treated with Dexamethasone co-treated with INS protein] results in increased expression of FABP4 mRNA] (PMID 32473317)
- Rosiglitazone promotes the reaction [[Dexamethasone co-treated with INS1 protein co-treated with 1-Methyl-3-isobutylxanthine] results in increased expression of FABP4 mRNA] (PMID 29094436)
- Rosiglitazone promotes the reaction [[Dexamethasone co-treated with INS protein co-treated with 1-Methyl-3-isobutylxanthine] results in increased expression of FABP4 mRNA] (PMID 15273253)
- Rosiglitazone promotes the reaction [[INS1 protein co-treated with Dexamethasone co-treated with 1-Methyl-3-isobutylxanthine] results in increased expression of FABP4 mRNA] (PMID 26972250)
- Rosiglitazone promotes the reaction [[INS protein co-treated with Dexamethasone co-treated with 1-Methyl-3-isobutylxanthine] results in increased expression of FABP4 mRNA] (PMID 30611848)
- Rosiglitazone promotes the reaction [PPARG protein results in increased expression of FABP4 mRNA] (PMID 10871190)
- T 0070907 inhibits the reaction [[Rosiglitazone co-treated with 1-Methyl-3-isobutylxanthine co-treated with Dexamethasone co-treated with INS1 protein] results in increased expression of FABP4 mRNA] (PMID 23086663)
- T 0070907 inhibits the reaction [Rosiglitazone results in increased expression of FABP4 mRNA] (PMID 29787037)
- Tetrachlorodibenzodioxin inhibits the reaction [[Dexamethasone co-treated with Rosiglitazone co-treated with 1-Methyl-3-isobutylxanthine co-treated with INS1 protein] results in increased expression of FABP4 mRNA] (PMID 16054899)
- triphenyltin chloride promotes the reaction [Rosiglitazone results in increased expression of FABP4 protein] (PMID 37142754)
- Tungsten promotes the reaction [Rosiglitazone results in increased expression of FABP4 mRNA] (PMID 26865663)
- [Dexamethasone co-treated with Rosiglitazone co-treated with 1-Methyl-3-isobutylxanthine co-treated with INS1 protein] results in decreased expression of FAS mRNA (PMID 16054899)
- Tetrachlorodibenzodioxin inhibits the reaction [[Dexamethasone co-treated with Rosiglitazone co-treated with 1-Methyl-3-isobutylxanthine co-treated with INS1 protein] results in decreased expression of FAS mRNA] (PMID 16054899)
- NFE2L2 protein affects the reaction [Rosiglitazone results in increased expression of FASN mRNA] (PMID 33137425)
- Rosiglitazone inhibits the reaction [Ethanol results in decreased expression of FASN mRNA] (PMID 22173916)
- UCP1 protein promotes the reaction [Rosiglitazone results in increased expression of FASN protein] (PMID 26670611)
- [Dexamethasone co-treated with Rosiglitazone co-treated with 1-Methyl-3-isobutylxanthine co-treated with INS1 protein] results in decreased expression of FBN2 mRNA (PMID 16054899)
- Tetrachlorodibenzodioxin inhibits the reaction [[Dexamethasone co-treated with Rosiglitazone co-treated with 1-Methyl-3-isobutylxanthine co-treated with INS1 protein] results in decreased expression of FBN2 mRNA] (PMID 16054899)
- [Dexamethasone co-treated with Rosiglitazone co-treated with 1-Methyl-3-isobutylxanthine co-treated with INS1 protein] results in decreased expression of FDPS mRNA (PMID 16054899)
- [Dexamethasone co-treated with Rosiglitazone co-treated with 1-Methyl-3-isobutylxanthine co-treated with INS1 protein] results in increased expression of FDX1 mRNA (PMID 16054899)
- T 0070907 inhibits the reaction [Rosiglitazone results in increased expression of FGF21 mRNA] (PMID 30382123)
- [Dexamethasone co-treated with Rosiglitazone co-treated with 1-Methyl-3-isobutylxanthine co-treated with INS1 protein] results in decreased expression of FGF7 mRNA (PMID 16054899)
- Tetrachlorodibenzodioxin inhibits the reaction [[Dexamethasone co-treated with Rosiglitazone co-treated with 1-Methyl-3-isobutylxanthine co-treated with INS1 protein] results in decreased expression of FGF7 mRNA] (PMID 16054899)
- [Dexamethasone co-treated with Rosiglitazone co-treated with 1-Methyl-3-isobutylxanthine co-treated with INS1 protein] results in increased expression of FGFR2 mRNA (PMID 16054899)
- Tetrachlorodibenzodioxin inhibits the reaction [[Dexamethasone co-treated with Rosiglitazone co-treated with 1-Methyl-3-isobutylxanthine co-treated with INS1 protein] results in increased expression of FGFR2 mRNA] (PMID 16054899)
- [Dexamethasone co-treated with Rosiglitazone co-treated with 1-Methyl-3-isobutylxanthine co-treated with INS1 protein] results in increased expression of FKBP5 mRNA (PMID 16054899)
- [Dexamethasone co-treated with Rosiglitazone co-treated with 1-Methyl-3-isobutylxanthine co-treated with INS1 protein] results in increased expression of FMO1 mRNA (PMID 16054899)
- [Dexamethasone co-treated with Rosiglitazone co-treated with 1-Methyl-3-isobutylxanthine co-treated with INS1 protein] results in increased expression of FMO3 mRNA (PMID 16054899)
- Tetrachlorodibenzodioxin inhibits the reaction [[Dexamethasone co-treated with Rosiglitazone co-treated with 1-Methyl-3-isobutylxanthine co-treated with INS1 protein] results in increased expression of FMO3 mRNA] (PMID 16054899)
- MIR98 mRNA affects the reaction [Rosiglitazone results in decreased expression of FN1 mRNA] (PMID 33082140)
- Rosiglitazone inhibits the reaction [Nicotine results in increased expression of FN1 mRNA] (PMID 33082140)
- [Dexamethasone co-treated with Rosiglitazone co-treated with INS protein] results in increased expression of FOSL1 mRNA (PMID 11916924)
- Rosiglitazone inhibits the reaction [Ethanol results in increased acetylation of FOXO1 protein] (PMID 20007851)
- [Dexamethasone co-treated with Rosiglitazone co-treated with 1-Methyl-3-isobutylxanthine co-treated with INS1 protein] results in decreased expression of FSCN1 mRNA (PMID 16054899)
- [Dexamethasone co-treated with Rosiglitazone co-treated with 1-Methyl-3-isobutylxanthine co-treated with INS1 protein] results in decreased expression of FZD2 mRNA (PMID 16054899)
- Tetrachlorodibenzodioxin inhibits the reaction [[Dexamethasone co-treated with Rosiglitazone co-treated with 1-Methyl-3-isobutylxanthine co-treated with INS1 protein] results in decreased expression of FZD2 mRNA] (PMID 16054899)
- [Dexamethasone co-treated with Rosiglitazone co-treated with 1-Methyl-3-isobutylxanthine co-treated with INS1 protein] results in increased expression of GADD45G mRNA (PMID 16054899)
- Tetrachlorodibenzodioxin inhibits the reaction [[Dexamethasone co-treated with Rosiglitazone co-treated with 1-Methyl-3-isobutylxanthine co-treated with INS1 protein] results in increased expression of GADD45G mRNA] (PMID 16054899)
- [Dexamethasone co-treated with Rosiglitazone co-treated with 1-Methyl-3-isobutylxanthine co-treated with INS1 protein] results in decreased expression of GALK1 mRNA (PMID 16054899)
- [Dexamethasone co-treated with Rosiglitazone co-treated with 1-Methyl-3-isobutylxanthine co-treated with INS1 protein] results in decreased expression of GAS2 mRNA (PMID 16054899)
- [Dexamethasone co-treated with Rosiglitazone co-treated with 1-Methyl-3-isobutylxanthine co-treated with INS1 protein] results in increased expression of GAS6 mRNA (PMID 16054899)
- ethyl protocatechuate inhibits the reaction [Rosiglitazone results in increased ubiquitination of and results in increased degradation of GATA3 protein] (PMID 24338020)
- Rosiglitazone results in increased ubiquitination of and results in increased degradation of GATA3 protein (PMID 24338020)
- [Dexamethasone co-treated with Rosiglitazone co-treated with 1-Methyl-3-isobutylxanthine co-treated with INS1 protein] results in decreased expression of GBP2 mRNA (PMID 16054899)
- Rosiglitazone inhibits the reaction [[lipopolysaccharide, E. coli O26-B6 co-treated with TNF protein co-treated with IFNG protein] results in increased expression of GCH1 mRNA] (PMID 12566086)
- [Dexamethasone co-treated with Rosiglitazone co-treated with 1-Methyl-3-isobutylxanthine co-treated with INS1 protein] results in increased expression of GCLC mRNA (PMID 16054899)
- [INS protein co-treated with Dexamethasone co-treated with 1-Methyl-3-isobutylxanthine co-treated with Rosiglitazone co-treated with Indomethacin] results in increased expression of GCLC mRNA (PMID 33412187)
- Tetrachlorodibenzodioxin inhibits the reaction [[Dexamethasone co-treated with Rosiglitazone co-treated with 1-Methyl-3-isobutylxanthine co-treated with INS1 protein] results in increased expression of GCLC mRNA] (PMID 16054899)
- [INS protein co-treated with Dexamethasone co-treated with 1-Methyl-3-isobutylxanthine co-treated with Rosiglitazone co-treated with Indomethacin] results in increased expression of GCLM mRNA (PMID 33412187)
- [Rosiglitazone binds to and results in increased activity of PPARG protein] which results in increased expression of GDF15 mRNA (PMID 20512989)
- [Rosiglitazone binds to and results in increased activity of PPARG protein] which results in increased expression of GDF15 protein (PMID 20512989)
- [Dexamethasone co-treated with Rosiglitazone co-treated with 1-Methyl-3-isobutylxanthine co-treated with INS1 protein] results in increased expression of GLNS-PS1 mRNA (PMID 16054899)
- [Dexamethasone co-treated with Rosiglitazone co-treated with 1-Methyl-3-isobutylxanthine co-treated with INS1 protein] results in decreased expression of GNAI2 mRNA (PMID 16054899)
- [Dexamethasone co-treated with Rosiglitazone co-treated with 1-Methyl-3-isobutylxanthine co-treated with INS1 protein] results in increased expression of GPAM mRNA (PMID 16054899)
- Tetrachlorodibenzodioxin inhibits the reaction [[Dexamethasone co-treated with Rosiglitazone co-treated with 1-Methyl-3-isobutylxanthine co-treated with INS1 protein] results in increased expression of GPAM mRNA] (PMID 16054899)
- [Dexamethasone co-treated with Rosiglitazone co-treated with 1-Methyl-3-isobutylxanthine co-treated with INS1 protein] results in decreased expression of GPC1 mRNA (PMID 16054899)
- Rosiglitazone promotes the reaction [Sodium Glutamate results in increased activity of GPT protein] (PMID 18048028)
- Rosiglitazone inhibits the reaction [Acrolein results in decreased expression of GPX4 protein] (PMID 34813903)
- Rosiglitazone inhibits the reaction [Cisplatin results in decreased expression of GPX4 protein] (PMID 38056807)
- Rosiglitazone inhibits the reaction [Methamphetamine results in increased phosphorylation of GSK3B protein] (PMID 29981415)
- Rosiglitazone promotes the reaction [INS1 protein results in decreased phosphorylation of GSK3B protein] (PMID 36933777)
- Rosiglitazone inhibits the reaction [Acetaminophen results in decreased activity of GSR protein] (PMID 27866976)
- [Dexamethasone co-treated with Rosiglitazone co-treated with 1-Methyl-3-isobutylxanthine co-treated with INS1 protein] results in decreased expression of GSTA4 mRNA (PMID 16054899)
- [Dexamethasone co-treated with Rosiglitazone co-treated with 1-Methyl-3-isobutylxanthine co-treated with INS1 protein] results in decreased expression of GSTT1 mRNA (PMID 16054899)
- [Dexamethasone co-treated with Rosiglitazone co-treated with 1-Methyl-3-isobutylxanthine co-treated with INS1 protein] results in increased expression of GUCY1B1 mRNA (PMID 16054899)
- Rosiglitazone inhibits the reaction [Oxygen deficiency results in increased expression of HIF1A mRNA] (PMID 21926265)
- [Dexamethasone co-treated with Rosiglitazone co-treated with 1-Methyl-3-isobutylxanthine co-treated with INS1 protein] results in increased expression of HK2 mRNA (PMID 16054899)
- Tetrachlorodibenzodioxin inhibits the reaction [[Dexamethasone co-treated with Rosiglitazone co-treated with 1-Methyl-3-isobutylxanthine co-treated with INS1 protein] results in increased expression of HK2 mRNA] (PMID 16054899)
- [Dexamethasone co-treated with Rosiglitazone co-treated with 1-Methyl-3-isobutylxanthine co-treated with INS1 protein] results in decreased expression of HMGCR mRNA (PMID 16054899)
- [Dexamethasone co-treated with Rosiglitazone co-treated with 1-Methyl-3-isobutylxanthine co-treated with INS1 protein] results in decreased expression of HMOX2 mRNA (PMID 16054899)
- [Dexamethasone co-treated with Rosiglitazone co-treated with 1-Methyl-3-isobutylxanthine co-treated with INS1 protein] results in increased expression of HP mRNA (PMID 16054899)
- Tetrachlorodibenzodioxin inhibits the reaction [[Dexamethasone co-treated with Rosiglitazone co-treated with 1-Methyl-3-isobutylxanthine co-treated with INS1 protein] results in increased expression of HP mRNA] (PMID 16054899)
- [Selenium deficiency co-treated with Rosiglitazone] results in increased expression of HPGDS protein (PMID 21669866)
- Rosiglitazone inhibits the reaction [Ceruletide results in increased expression of ICAM1 mRNA] (PMID 17463185)
- Rosiglitazone inhibits the reaction [Toluene 2,4-Diisocyanate results in increased expression of ICAM1 protein] (PMID 17015710)
- [Rosiglitazone results in increased activity of PPARG protein] inhibits the reaction [TNF protein results in increased expression of ICAM1 mRNA] (PMID 19417127)
- [Dexamethasone co-treated with Rosiglitazone co-treated with 1-Methyl-3-isobutylxanthine co-treated with INS1 protein] results in increased expression of IDH1 mRNA (PMID 16054899)
- [Dexamethasone co-treated with Rosiglitazone co-treated with 1-Methyl-3-isobutylxanthine co-treated with INS1 protein] results in increased expression of IFI202B mRNA (PMID 16054899)
- [Dexamethasone co-treated with Rosiglitazone co-treated with 1-Methyl-3-isobutylxanthine co-treated with INS1 protein] results in increased expression of IFI204 mRNA (PMID 16054899)
- [Dexamethasone co-treated with Rosiglitazone co-treated with 1-Methyl-3-isobutylxanthine co-treated with INS1 protein] results in decreased expression of IFI47 mRNA (PMID 16054899)
- Tetrachlorodibenzodioxin inhibits the reaction [[Dexamethasone co-treated with Rosiglitazone co-treated with 1-Methyl-3-isobutylxanthine co-treated with INS1 protein] results in decreased expression of IFI47 mRNA] (PMID 16054899)
- [Dexamethasone co-treated with Rosiglitazone co-treated with 1-Methyl-3-isobutylxanthine co-treated with INS1 protein] results in increased expression of IFIT1 mRNA (PMID 16054899)
- [Dexamethasone co-treated with Rosiglitazone co-treated with 1-Methyl-3-isobutylxanthine co-treated with INS1 protein] results in decreased expression of IFNAR2 mRNA (PMID 16054899)
- Tetrachlorodibenzodioxin inhibits the reaction [[Dexamethasone co-treated with Rosiglitazone co-treated with 1-Methyl-3-isobutylxanthine co-treated with INS1 protein] results in decreased expression of IFNAR2 mRNA] (PMID 16054899)
- Rosiglitazone inhibits the reaction [[lipopolysaccharide, E. coli O26-B6 co-treated with TNF protein co-treated with IFNG protein] results in decreased expression of NOS3 mRNA] (PMID 12566086)
- Rosiglitazone inhibits the reaction [[lipopolysaccharide, E. coli O26-B6 co-treated with TNF protein co-treated with IFNG protein] results in increased expression of NOS2 mRNA] (PMID 12566086)
- [Dexamethasone co-treated with Rosiglitazone co-treated with 1-Methyl-3-isobutylxanthine co-treated with INS1 protein] results in increased expression of IGF1 mRNA (PMID 16054899)
- [Dexamethasone co-treated with Rosiglitazone co-treated with 1-Methyl-3-isobutylxanthine co-treated with INS1 protein] results in decreased expression of IGF1R mRNA (PMID 16054899)
- [Dexamethasone co-treated with Rosiglitazone co-treated with 1-Methyl-3-isobutylxanthine co-treated with INS1 protein] results in increased expression of IGFBP3 mRNA (PMID 16054899)
- Tetrachlorodibenzodioxin inhibits the reaction [[Dexamethasone co-treated with Rosiglitazone co-treated with 1-Methyl-3-isobutylxanthine co-treated with INS1 protein] results in increased expression of IGFBP3 mRNA] (PMID 16054899)
- [Dexamethasone co-treated with Rosiglitazone co-treated with 1-Methyl-3-isobutylxanthine co-treated with INS1 protein] results in increased expression of IGFBP5 mRNA (PMID 16054899)
- Tetrachlorodibenzodioxin inhibits the reaction [[Dexamethasone co-treated with Rosiglitazone co-treated with 1-Methyl-3-isobutylxanthine co-treated with INS1 protein] results in increased expression of IGFBP5 mRNA] (PMID 16054899)
- [Dexamethasone co-treated with Rosiglitazone co-treated with 1-Methyl-3-isobutylxanthine co-treated with INS1 protein] results in decreased expression of IIGP1 mRNA (PMID 16054899)
- Tetrachlorodibenzodioxin inhibits the reaction [[Dexamethasone co-treated with Rosiglitazone co-treated with 1-Methyl-3-isobutylxanthine co-treated with INS1 protein] results in decreased expression of IIGP1 mRNA] (PMID 16054899)
- [Dexamethasone co-treated with Rosiglitazone co-treated with 1-Methyl-3-isobutylxanthine co-treated with INS1 protein] results in decreased expression of IL10RB mRNA (PMID 16054899)
- Rosiglitazone inhibits the reaction [Toluene 2,4-Diisocyanate results in increased expression of IL13 protein] (PMID 17015710)
- Rosiglitazone inhibits the reaction [Particulate Matter results in increased expression of IL17A protein] (PMID 35670047)
- [Bleomycin co-treated with Rosiglitazone] results in decreased expression of IL1B mRNA (PMID 30033591)
- IL4 affects the reaction [Rosiglitazone inhibits the reaction [Lipopolysaccharides results in increased secretion of IL1B protein]] (PMID 17950491)
- Rosiglitazone inhibits the reaction [Alloxan results in increased expression of and results in increased secretion of IL1B protein] (PMID 25887267)
- Rosiglitazone inhibits the reaction [Bleomycin results in increased expression of IL1B protein] (PMID 19147827)
- Rosiglitazone inhibits the reaction [Lipopolysaccharides results in increased secretion of IL1B protein] (PMID 17950491)
